Type: complex
Organism: Homo sapiens

Targets:
[this complex] represses the expression of ZNF652 by transcriptional regulation. PMID 20116376

Regulator: CBFA2T3/ZNF651
Identifier: SIGNOR-C197
Members: CBFA2T3, ZBTB47